Pathway figure: Upstream and downstream of mTORC1 and mTORC2
Paper: Mechanistic Target of Rapamycin Pathway in Epileptic Disorders. Jang Keun Kim, et al. J Korean Neurosurg Soc. 2019 May;62(3):272-287. PMC6514310, F2
Text mining of the figure suggests these Homo sapiens genes: PTEN, SEH1L, SEC13, MIOS, DEPDC5, NPRL3, NPRL2, TSC1, TSC2, TBC1D7, SLC38A9, CAD, RHEB, MTHFD2, SZT2, WDR24, ULK1

Caption: Upstream and downstream of mTORC1 and mTORC2. The signaling network of mTORC1 and mTORC2. Positive regulators of mTORC1 signaling are shown in blue to green. Negative regulators of mTORC1 signaling are shown in red to yellow.
